Relationship between Hippo signaling pathway and cancer
Targeting the Hippo/YAP Pathway: A Promising Approach for Cancer Therapy and Beyond. Rajni Bala, et al. MedComm (2020). 2025 Sep;6(9). PMC12394893, F4

Relationship between Hippo signaling pathway and cancer. Dysregulation and/or mutations in the upstream regulatory proteins of the Hippo pathway are associated with cancer development. Mutations or dysregulation of core Hippo kinases are linked to cancer and metastasis, respectively. The nuclear localization of YAP/TAZ is associated with proliferative and survival‐enhancing processes—upregulation of Hippo‐regulated genes in cancer results in increased cell proliferation, migration, and invasion. LATS1/2, large tumor suppressor kinase 1/2; MST1/2, mammalian sterile 20‐like 1/2; YAP, yes‐associated protein. Source: Created in https://BioRender.com

Candidate Homo sapiens genes, from OCR of the figure and alias matching: NF2, LATS1, LATS2, MST1, CDK1, AREG, BIRC5, AXL
